Reaction: CO2 + 4,4'-dichlorodiphenylmethane = bis(4-chlorophenyl)acetic acid
Mass and charge balanced.
Compounds:
- CO2 (MNXM13; chebi:16526), CO2, charge 0, SMILES O=C=O
- 4,4'-dichlorodiphenylmethane (MNXM6857; chebi:28763), C13H10Cl2, charge 0, SMILES ClC1=CC=C(CC2=CC=C(Cl)C=C2)C=C1
- bis(4-chlorophenyl)acetic acid (MNXM5077; chebi:28139), C14H10Cl2O2, charge 0, SMILES O=C(O)C(C1=CC=C(Cl)C=C1)C1=CC=C(Cl)C=C1

The same reaction in each source database:
- KEGG: Bis(4'-chlorophenyl)methane + CO2 <=> Bis(4'-chlorophenyl)acetate
- ModelSEED: CO2 + DDM = H+ + DDA

Names: R05376
EC numbers: 4.1.1.-
Source identifiers: KEGG R05376, ModelSEED rxn03677
MetaNetX MNXR109526
